Organism: Homo sapiens
Source: UniProt family, family

Members (13):
CASP1, CASP10, CASP12, CASP14, CASP2, CASP3, CASP4, CASP5, CASP6, CASP7, CASP8, CASP9, CFLAR

Category: Peptidase C14A